Ribokinase (RBKS, UniProt Q9H477)

Organism: Homo sapiens
EC: 2.7.1.15

Reactions catalysed:
D-Ribose + Adenosine triphosphate => D-Ribose 5-phosphate + Adenosine diphosphate
Deoxyribose 1-phosphate + Adenosine triphosphate <=> Deoxyribose 5-phosphate + Adenosine diphosphate